Pathway figure: The CCL2-CCR2 axis in cardiovascular disease: Pathogenesis and clinical implications
Paper: Role of the CCL2-CCR2 axis in cardiovascular disease: Pathogenesis and clinical implications. Haixia Zhang, et al. Front Immunol. 2022;13:975367. PMC9470149, F2
Possible Homo sapiens genes, matched automatically to the figure's text: JAK3, JAK2, MTOR, CCL2, CCR2, CAT
Possible Mus musculus genes, matched automatically to the figure's text: ac, Jak3, Jak2, Mtor, tu, Ccl2, Ccr2, ras, Cat

Caption: Schematic diagram of the CCL2-CCR2 axis and its signaling pathway. CCR2 is a G PCR. Upon binding of CCR2 to CCL2, a range of signaling downstream is activated, for instance, the JAK/STAT pathway, MAPK pathway and PI3K/Akt pathway. A variety of transcription factors and genes are then activated to participate in cytokine production, cell growth and differentiation, cell survival, migration and apoptosis.This figure was created with BioRender.com.
